Type: complex
Organism: Homo sapiens

Curated causal relations that act on it:
- CMC1 (COX assembly mitochondrial protein homolog) is a component of [this complex].
  Evidence (PMID 23260140; Homo sapiens, HEK-293 cell): By analyzing MITRAC12 interaction partners, we show that recently identified assembly factors, such as c12orf62, CMC1, and the novel assembly factor MITRAC15, are constituents of MITRAC complexes
- COA1 (Cytochrome c oxidase assembly factor 1 homolog) is a component of [this complex].
  Evidence (PMID 23260140; Homo sapiens, HEK-293 cell): By analyzing MITRAC12 interaction partners, we show that recently identified assembly factors, such as c12orf62, CMC1, and the novel assembly factor MITRAC15, are constituents of MITRAC complexes
- COA3 (Cytochrome c oxidase assembly factor 3 homolog, mitochondrial) is a component of [this complex].
  Evidence (PMID 23260140; Homo sapiens, HEK-293 cell): By analyzing MITRAC12 interaction partners, we show that recently identified assembly factors, such as c12orf62, CMC1, and the novel assembly factor MITRAC15, are constituents of MITRAC complexes
- COX14 (Cytochrome c oxidase assembly protein COX14) is a component of [this complex].
  Evidence (PMID 23260140; Homo sapiens, HEK-293 cell): By analyzing MITRAC12 interaction partners, we show that recently identified assembly factors, such as c12orf62, CMC1, and the novel assembly factor MITRAC15, are constituents of MITRAC complexes
- TIMM21 (Mitochondrial import inner membrane translocase subunit Tim21) is a component of [this complex].
  Evidence (PMID 23260140; Homo sapiens): TIM21 is a constituent of MITRAC and presequence translocase complexes ► TIM21 ushers imported subunits of complexes I and IV to assembly intermediates

Regulated entity: MITRAC complex
Identifier: SIGNOR-C538
Members: CMC1, COX14, TIMM21, COA1, COA3